celf1 (ZFIN:ZDB-GENE-000501-1)
Organism: Danio rerio
Type: Gene Ontology causal activity model

Annotated activities:
- celf1 has mRNA 3'-UTR binding; input dmrt2a [physical interaction: PMID 22899848]
- celf1 has mRNA binding; input rbpja [physical interaction: PMID 22899848]
- celf1 has mRNA binding; input rbpjb [physical interaction: PMID 22899848]
- celf1 has mRNA binding; input dmrt2a [physical interaction: PMID 22899848]
- celf1 has mRNA binding; input myod1 [physical interaction: PMID 22899848]
- celf1 has mRNA binding [direct assay: PMID 24005864]
- celf1 acts causally upstream of or within pancreas development [mutant phenotype: PMID 24005864]
- celf1 acts causally upstream of or within endodermal digestive tract morphogenesis [mutant phenotype: PMID 24005864]
- celf1 acts causally upstream of or within determination of left/right symmetry [mutant phenotype: PMID 22899848]
- celf1 acts causally upstream of or within positive regulation of mRNA catabolic process [mutant phenotype: PMID 22899848]
- celf1 acts causally upstream of or within embryonic liver development [mutant phenotype: PMID 24005864]
- celf1 acts causally upstream of or within digestive tract development [mutant phenotype: PMID 24005864]
Other statements:
- celf1 (located in cytoplasm) [direct assay: PMID 16168720]
- celf1 (located in germ plasm) [direct assay: PMID 16168720]